A KEGG ortholog group

[Functional classification]
- KEGG Orthology (KO) > Brite Hierarchies > Protein families: genetic information processing > Membrane trafficking
- Membrane trafficking > Others > Actin-binding proteins > Nucleation-promoting factors (NPFs)

Name of this ortholog: drebrin-like protein
KEGG ortholog K20520
Symbol: DBNL, ABP1

[Genes in model organisms]
- Homo sapiens (human): DBNL
- Mus musculus (house mouse): Dbnl
- Drosophila melanogaster (fruit fly): Abp1
- Caenorhabditis elegans (nematode): dbn-1
- Saccharomyces cerevisiae (budding yeast): ABP1
- Rattus norvegicus (rat): Dbnl
- Danio rerio (zebrafish): dbnla, dbnlb
- Schizosaccharomyces pombe (fission yeast): abp1

[References]
- Le Bras S et al. Recruitment of the actin-binding protein HIP-55 to the immunological synapse regulates T cell receptor signaling and endocytosis. J Biol Chem 279:15550-60 (2004) doi:10.1074/jbc.M312659200
- Goode BL et al. Activation of the Arp2/3 complex by the actin filament binding protein Abp1p. J Cell Biol 153:627-34 (2001) doi:10.1083/jcb.153.3.627
